Text mining of the figure suggests these Homo sapiens genes: TNF, CCR2, CCR6, CCL2, CCL20, CD207

Caption: Summary of the coagulation and inflammation phase of healing. The repair process begins with the formation of fibrin-based clots and the inflammatory response. Neutrophils were recruited in response to products released from platelet degranulation releasing IL-8 and CXCL8 and also by chemotactic signals produced from DAMP, MAMP, HSP, and HMGB and by complement opsonization. Monocytes migrate later in this phase from the circulation into the tissue due to LPS produced by invading bacteria, which are bound to TLR on the surface of monocytes. This pathway forms one example of the PAMP-stimulated migration of monocytes. Products released from damaged tissue such as ATP, extracellular RNA, or DNA influence monocyte migration. PAMP- or DAMP-mediated monocyte recruitment can stimulate interleukins or chemokines such as CCL20 and CCL2, which bind to their receptors—CCR6 and CCR2, respectively—on monocytes. Wound resident macrophages also play a role in this phase as they are activated by DAMP, including ATP and HMGB. ATP, adenosine triphosphate; DAMP, damage-associated molecular pattern; HMGB, high-mobility group box protein; LPS, lipopolysaccharides; PMN, polymorphonuclear neutrophil; PAMP, pathogen-associated molecular pattern; TLR, Toll-like receptors; HSP, heat shock protein; MAMP, microbes-associated molecular patterns.
Paper: Macrophage Phenotypes in Normal and Diabetic Wound Healing and Therapeutic Interventions. Hadeel Al Sadoun. Cells. 2022 Aug;11(15):2430. PMC9367932, F1
Pathway figure: Macrophage Phenotypes in Normal and Diabetic Wound Healing and Therapeutic Interventions
